RANBP1 (RAN binding protein 1)
Signalling relations curated in SPIKE. Organism: Homo sapiens.

- Interacts with: RAN (Y2H) [PMID 12649209, 17145710]; TRAF6 (Y2H) [PMID 17145710]; CSH1 (Y2H) [PMID 17145710]; EPB41 (Y2H) [PMID 17145710]; MPG (Y2H) [PMID 17145710, 17353931]; VHL (Y2H) [PMID 17145710]; TNIK (Y2H) [PMID 17145710]; IKBKE (Y2H) [PMID 17145710]; MCC (Y2H) [PMID 17145710]; HLA-B (Y2H) [PMID 17145710]; FTSJ1 (Y2H) [PMID 17145710]; TNFRSF10D (Y2H) [PMID 17145710]; EIF1B (Y2H) [PMID 17145710]; TIMP2 (Y2H) [PMID 17145710]